Organism: Homo sapiens
Location: Membrane; Multi-pass membrane protein (Potential)
General function: Involved in transporter activity
Specific function: Probably transports organic cations. Appears not to be the agmatine transporter
Domains: Sugar_tr (PF00083)

Associated metabolites
Agmatine

Gene Ontology
Component: cell part; integral to membrane; intrinsic to membrane; membrane part
Function: transporter activity
Process: transport; establishment of localization; transmembrane transport

References
PMID 15489334, PMID 16710414, PMID 17974005, PMID 12975309, PMID 12372408, PMID 15028572

Protein: Solute carrier family 22 member 15 (gene SLC22A15, UniProt Q8IZD6, HMDBP10929, locus 1p13.1); also called Flipt 1, Fly-like putative transporter 1